Compound: Lipid hydroperoxide
KEGG compound C01025

Properties:
  Formula: HO2R

Reactions:
  Lipid hydroperoxide + 2 Glutathione <=> Lipid + Glutathione disulfide + 2 H2O (R03167, EC 1.11.1.12)
  (9Z)-Octadecenoic acid + Lipid hydroperoxide <=> 9,10-Epoxystearate + Alcohol (R09462, EC 1.11.2.3)
  18-Hydroxyoleate + Lipid hydroperoxide <=> 9,10-Epoxy-18-hydroxystearate + Alcohol (R09463, EC 1.11.2.3)

Comment:
  Generic compound in reaction hierarchy
  R = an aliphatic chain with chain-length greater than C10

Cross-references:
  PubChem: 4270
  ChEBI: 61051
